A KEGG module

[Reaction steps]
(1) D-Glucose 1-phosphate => UDP-glucose. UTP + D-Glucose 1-phosphate <=> Diphosphate + UDP-glucose (R00289, EC 2.7.7.64, 2.7.7.9); catalysed by UTP--glucose-1-phosphate uridylyltransferase (UGP2, galU, K00963). Genes: human UGP2; budding yeast YHL012W, UGP1; Arabidopsis UGP1, UGP2; E. coli galU, galF.
(2) UDP-glucose => Amylose. UDP-glucose + Amylose <=> UDP + Amylose (R00292, EC 2.4.1.11, 2.4.1.242); catalysed by glycogen synthase (GYS, K00693), glycogenin (GYG1, GYG2, K00750), granule-bound starch synthase (WAXY, K13679), glycogen synthase (K16150), glycogen phosphorylase/synthase (K16153), glycogen synthase (glgA, K20812). Genes: human GYS1, GYS2, GYG1, GYG2; budding yeast GSY1, GSY2, GLG2, GLG1; Arabidopsis GBSS1.
(3) From the substrate of step 1: D-Glucose 1-phosphate => ADP-glucose. ATP + D-Glucose 1-phosphate <=> Diphosphate + ADP-glucose (R00948, EC 2.7.7.27); catalysed by glucose-1-phosphate adenylyltransferase (glgC, K00975). Genes: Arabidopsis APS2, APL2, APL4, APL3, APL1, ADG1; E. coli glgC.
(4) ADP-glucose => Amylose. ADP-glucose + Amylose <=> ADP + Amylose (R02421, EC 2.4.1.21, 2.4.1.242); catalysed by starch synthase (glgA, K00703), granule-bound starch synthase (WAXY, K13679), glycogen synthase (glgA, K20812). Genes: Arabidopsis SS3, SS2, SS4, SS1, GBSS1; E. coli glgA.
(5) Amylose => Starch. Amylose <=> Starch (R02110, EC 2.4.1.18); catalysed by 1,4-alpha-glucan branching enzyme (GBE1, glgB, K00700), 1,4-alpha-glucan branching enzyme (K16149). Genes: human GBE1; budding yeast GLC3; Arabidopsis SBE2.1, EMB2729, SBE2.2; E. coli glgB.

[Required orthologs, block by block]
(1) [UTP--glucose-1-phosphate uridylyltransferase (UGP2, galU, K00963), then [[complex of glycogen synthase (GYS, K00693) + glycogenin (GYG1, GYG2, K00750)] or glycogen synthase (K16150) or glycogen phosphorylase/synthase (K16153) or granule-bound starch synthase (WAXY, K13679) or glycogen synthase (glgA, K20812)]] or [glucose-1-phosphate adenylyltransferase (glgC, K00975), then [starch synthase (glgA, K00703) or granule-bound starch synthase (WAXY, K13679) or glycogen synthase (glgA, K20812)]]
(2) 1,4-alpha-glucan branching enzyme (GBE1, glgB, K00700) or 1,4-alpha-glucan branching enzyme (K16149)

[Logical definition]
(K00963 ((K00693+K00750),K16150,K16153,K13679,K20812)),(K00975 (K00703,K13679,K20812)) (K00700,K16149)

[Organisms with the complete set]
5411 genomes: Bacteria 4319, Animals 657, Plants 181, Fungi 166, Other 67, Archaea 19, Protists 2
Including Homo sapiens (human), Mus musculus (house mouse), Drosophila melanogaster (fruit fly), Caenorhabditis elegans (nematode), Saccharomyces cerevisiae (budding yeast), Arabidopsis thaliana (thale cress), Escherichia coli K-12 MG1655, Bacillus subtilis subsp. subtilis 168

The module described above: Glycogen biosynthesis, glucose-1P => glycogen/starch
KEGG module M00854
Class: Pathway modules > Carbohydrate metabolism > Other carbohydrate metabolism

[Pathways]
Starch and sucrose metabolism (map00500)
Metabolic pathways (map01100)
